Organism: Homo sapiens
Source: DEPOD

Protein substrates and sites (1):
- POLR2A (RNA polymerase II subunit A): Ser-1619,Ser-1623,Ser-1644,Ser-1647,Ser-1658,Ser-1661,Ser-1672,Ser-1675,Ser-1686,Ser-1689,Ser-1700,Ser-1703,Ser-1714,Ser-1717,Ser-1728,Ser-1731,Ser-1763,Ser-1766,Ser-1791,Ser-1794 TSPSYsPTSPS, SYSPTsPSYSP (in vitro); PMID 17487459

Phosphatase: CTDSPL2 (CTD small phosphatase like 2)
